Text mining of the figure suggests these Homo sapiens genes: CALCR, CTRL

Caption: Those in red are the up-regulated proteins in the different treatments mentioned in brackets.
Paper: A Proteomic Approach to Lipo-Chitooligosaccharide and Thuricin 17 Effects on Soybean GerminationUnstressed and Salt Stress. Sowmyalakshmi Subramanian, et al. PLoS One. 2016;11(8):e0160660. PMC4999219, F7
Pathway figure: A Proteomic Approach to Lipo-Chitooligosaccharide and Thuricin 17 Effects on Soybean GerminationUnstressed and Salt Stress
